Pathway: fatty acid beta-oxidation
Organism: Salmonella heidelberg (strain SL476)

Class: Lipid metabolism

Member: 3-ketoacyl-CoA thiolase, gene fadI (SeHA_C2631), UniProt B4TCA9, EC 2.3.1.16
  an acyl-CoA + acetyl-CoA = a 3-oxoacyl-CoA + CoA [RHEA:21564]
  Location: Cytoplasm
  Function: Catalyzes the final step of fatty acid oxidation in which acetyl-CoA is released and the CoA ester of a fatty acid two carbons shorter is formed.
  Evidence for the pathway: by sequence model
Member: Fatty acid oxidation complex subunit alpha, gene fadJ (SeHA_C2630), UniProt B4TCA8, EC 4.2.1.17, 5.1.2.3, 1.1.1.35
  a (3S)-3-hydroxyacyl-CoA = a (2E)-enoyl-CoA + H2O [RHEA:16105]
  a 4-saturated-(3S)-3-hydroxyacyl-CoA = a (3E)-enoyl-CoA + H2O [RHEA:20724]
  a (3S)-3-hydroxyacyl-CoA + NAD(+) = a 3-oxoacyl-CoA + NADH + H(+) [RHEA:22432]
  (3S)-3-hydroxybutanoyl-CoA = (3R)-3-hydroxybutanoyl-CoA [RHEA:21760]
  Location: Cytoplasm
  Evidence for the pathway: by sequence model
